lipopeptidophosphoglycan
Mus musculus, Comparative Toxicogenomics Database, MeSH C014643

Interactions in context:
- lipopeptidophosphoglycan binds to and results in increased activity of TLR2 protein (PMID 15910421)
- TLR2 protein results in increased susceptibility to lipopeptidophosphoglycan (PMID 15910421)
- lipopeptidophosphoglycan binds to and results in increased activity of TLR4 protein (PMID 15910421)
- TLR4 protein results in increased susceptibility to lipopeptidophosphoglycan (PMID 15910421)
